myristoyl-D-asparaginyl-butan-2-aminyl-malonyl-1-aminocyclopropane-1-carboxyl-acetyl-glycine (cpd46952) in ModelSEED biochemistry

formula C33H54N5O9, charge -1, mass 664.818; SMILES CCCCCCCCCCCCCC(=O)N[C@H](CC(N)=O)C(=O)N[C@@H](C)CCC(=O)CC(=O)NC1(C(=O)CC(=O)NCC(=O)[O-])CC1; InChIKey BRVLNZPFGHKEHG-UKILVPOCSA-M

MetaCyc CPD-22728

Formed in:
- H2O + myristoyl-D-asparaginyl-butan-2-aminyl-malonyl-1-aminocyclopropane-1-carboxyl-acetyl-glycyl-[ClbJ non-ribosomal peptide synthase] <=> H+ + myristoyl-D-asparaginyl-butan-2-aminyl-malonyl-1-aminocyclopropane-1-carboxyl-acetyl-glycine + a holo [ClbJ non-ribosomal peptide synthase] (rxn57416)
Consumed in:
- H2O + myristoyl-D-asparaginyl-butan-2-aminyl-malonyl-1-aminocyclopropane-1-carboxyl-acetyl-glycine <=> Glycine + myristoyl-D-asparaginyl-butan-2-aminyl-malonyl-1-aminocyclopropane-1-carboxyl-acetate (rxn57191)